Pathway figure: Dihydromyricetin attenuates palmitic acid-induced oxidative stress by promoting autophagy via SIRT3-ATG4B signaling in hepatocytes
Paper: Dihydromyricetin attenuates palmitic acid-induced oxidative stress by promoting autophagy via SIRT3-ATG4B signaling in hepatocytes. Li Huang, et al. Nutr Metab (Lond). 2021;18:83. PMC8428134, F6

Caption: Schematic diagram of DHM-mediated amelioration of oxidative stress through induction of autophagy via a SIRT3–ATG4B signaling pathway in PA-treated hepatocytes. DHM attenuates PA-induced oxidative stress in hepatocytes through induction of autophagy, which is mediated through the increased expression of SIRT3 and SIRT3-mediated ATG4B deacetylation following DHM treatment
